EC 1.1.1.78, methylglyoxal reductase (NADH-dependent) (SABIO-RK enzyme)
Other names: (R)-lactaldehyde:NAD+ oxidoreductase; methylglyoxal reductase; D-lactaldehyde dehydrogenase
Class: Oxidoreductases > Acting on the CH-OH group of donors > With NAD(+) or NADP(+) as acceptor

Reactions measured:
- NAD+ + D-Lactaldehyde <-> NADH + H+ + Methylglyoxal
- NAD+ + Lactaldehyde <-> NADH + H+ + Methylglyoxal